Regulated operon: mrgA
Organism: Bacillus subtilis 168
Source: DBTBS 4.1

Genes
Genes Synonyms Direction Genome position Function COG ID
mrgA
+ 3383565..3384026 COG0783P

Operon evidence: downstream genes are on the opposite strand
Reference: Chen L, et al. (1993)

Promoters

Binding factor Regulation Location Absolute position Binding seq.(cis-element) Experimental evidence
PerR Negative -60:-7 3383477..3383530 CTAAATTATAATTATTATAATTTAGTATTGATTTTTATTTAGTATATGATATAA Herbig AF, et al. (2001): FT
SigA Promoter -60:+4 3383477..3383540 CTAAATTATAATTATTATAATTTAGTATTGATTTTTATTTAGTATATGATATAATTAAGTCAAC Fuangthong M & Helmann JD (2003): PE

Terminator

Terminator sequence Absolute position Position from stop codon Free energy [kcal/mol] Downstream of
AAAAAGCTGAACCTTAATCGGGTTCAGCTTTTTGTTTTTTCTT
     >>>>>>>>>     <<<<<<<<<
3384034..3384056
8..30
-17.0
mrgA
